SynGO synapse annotation of Grm3
Organism: Mus musculus
Type: Gene Ontology causal activity model
Rationale: "Pharmacological inhibition of mGlu3 stimulates prefrontal cortex (PFC) excitatory transmission" In the experiments shown in this paper, cfos-EGFP or C57BL/6J mice are injected with a control/vehicle solution (eg. DMSO) or Negative Allosteric Modulators (NAMs) solutions for mGlu3 (VU0650786). After, slices from these mice are prepared to carry out immunohistochemistry experiments and electrophysiological recordings. In Fig.1, we can observe a notable increase of cFos-positive cells after mGlu3 NAM administration in comparison with control/vehicle condition, it determines that inhibition of this receptor promotes the activation of the prefrontal cortex. In Fig.2, it is shown higher hyperpolarization sag, amplitude, and frequency of AMPA-receptor-mediated spontaneous excitatory postsynaptic currents (sEPSCs) in cFos-GFP-positive cells after mGlu3 NAM administration with respect to control condition. In the Fig.5E, we can see how mGlu3 NAM administration affects the axis mediodorsal thalamus (MDT)-PFC at thalamocortical synapses, partially reducing/blocking postsynaptic long-term depression (LTD) in the PFC. In this study, they use slices from mice where it is possible to visualize the optogenetic protein ChR2 (virally expressed).. Experimental description: Adult (8-12-week-old) C57BL/6J male mice (Jackson Laboratories, Stock No: 000664) and transgenic cfos-EGFP mice (Jackson Laboratories, Stock No: 014135).

Annotated activities:
1. activity of Grm3 [confocal microscopy, genetically encoded fluorescent electrophysiology assay, patch-clamp recording, pharmacological assay: PMID 31735403]
   part of: postsynaptic modulation of chemical synaptic transmission (occurs in glutamatergic synapse (part of dorsal plus ventral thalamus)) [PMID 31735403]

Gene products: Grm3